Class: catalytic receptor

Ligands:
1. Endogenous: IL-33 [IL33] (agonist; human)

Target: Interleukin-33 receptor
Family: Immunoglobulin-like family of IL-1 receptors
Subunits: Interleukin-1 receptor-like 1|IL-1 receptor accessory protein